A biochemical reaction

Equation:
dTDP-3-amino-3,6-dideoxy-D-glucose + 2 S-Adenosyl-L-methionine <=> dTDP-D-mycaminose + 2 S-Adenosyl-L-homocysteine + 2 H+

Compounds:
* S-Adenosyl-L-methionine (C00019, C15H22N6O5S)
* S-Adenosyl-L-homocysteine (C00021, C14H20N6O5S)
* H+ (C00080, H)
* dTDP-3-amino-3,6-dideoxy-D-glucose (C11925, C16H27N3O14P2)
* dTDP-D-mycaminose (C11933, C18H31N3O14P2)

Substrate-product pairs:
* S-Adenosyl-L-methionine / S-Adenosyl-L-homocysteine (RC00003)
* dTDP-3-amino-3,6-dideoxy-D-glucose / dTDP-D-mycaminose (RC01515)

Pathways:
* Polyketide sugar unit biosynthesis (map00523)
* Metabolic pathways (map01100)
* Biosynthesis of secondary metabolites (map01110)
* Biosynthesis of nucleotide sugars (map01250)

Modules:
* dTDP-D-mycaminose biosynthesis (M00796)

Name of this reaction: S-adenosyl-L-methionine:dTDP-3-amino-3,6-dideoxy-alpha-D-glucopyranose 3-N,N-dimethyltransferase
KEGG reaction R06439

Enzymes:
* dTDP-3-amino-3,6-dideoxy-alpha-D-glucopyranose N,N-dimethyltransferase (EC 2.1.1.235)

Orthologs:
* dTDP-3-amino-3,6-dideoxy-alpha-D-glucopyranose N,N-dimethyltransferase (tylMI, K13307)

Comment:
* N,N-dimethyltransferase,TylM1

Cross-references:
* RHEA: 31674
